Prenatal Injuries
Organism: Homo sapiens
Source: DisGeNet, disease

Members (11):
- ACHE, ATP7A, LOX, LOXL1, OGG1, PRSS8, ROCK1, ROCK2, SLC39A4, SPINT2, YES1